MIR4283-1 (Homo sapiens): relations recorded in Comparative Toxicogenomics Database

MIR4283-1 is affected by aflatoxin B1 [PMID 30157460].